Type: protein
Organism: Homo sapiens

Targets:
- [this protein] up-regulates the activity of CDK5/CDK5R1 (complex) by cleavage. PMID 25969760
- [this protein] up-regulates the activity of CDK5R1 by cleavage. PMID 25969760
- [this protein] up-regulates the activity of GSK3A by cleavage. PMID 25969760
- [this protein] up-regulates the activity of GSK3B by cleavage. PMID 25969760
- [this protein] down-regulates the activity of F2RL1 by cleavage at Gly71, Thr45, Val58. PMID 10978167
- [this protein] down-regulates the activity of MAPT by cleavage. PMID 25969760

Regulator: CAPN2
Identifier: P17655
Protein name: Calpain-2 catalytic subunit